Reaction: H(+) (MNXM1) + 1-deoxy-D-xylulose 5-phosphate (MNXM622) + NADPH (MNXM738702) = NADP(+) (MNXM5) + 2-C-methyl-D-erythritol 4-phosphate (MNXM730435)
Mass and charge balanced.
Compounds:
- H(+) (MNXM1; mnx:PROTON), H, charge 1, SMILES [H+]
- 1-deoxy-D-xylulose 5-phosphate (MNXM622; chebi:57792), C5H9O7P, charge -2, SMILES CC(=O)[C@@H](O)[C@H](O)COP(=O)([O-])[O-]
- NADPH (MNXM738702; chebi:57783), C21H26N7O17P3, charge -4, SMILES NC(=O)C1=CN([C@@H]2O[C@H](COP(=O)([O-])OP(=O)([O-])OC[C@H]3O[C@@H](N4C=NC5=C4N=CN=C5N)[C@H](OP(=O)([O-])[O-])[C@@H]3O)[C@@H](O)[C@H]2O)C=CC1
- NADP(+) (MNXM5; chebi:58349), C21H25N7O17P3, charge -3, SMILES NC(=O)C1=CC=C[N+]([C@@H]2O[C@H](COP(=O)([O-])OP(=O)([O-])OC[C@H]3O[C@@H](N4C=NC5=C4N=CN=C5N)[C@H](OP(=O)([O-])[O-])[C@@H]3O)[C@@H](O)[C@H]2O)=C1
- 2-C-methyl-D-erythritol 4-phosphate (MNXM730435; chebi:58262), C5H11O7P, charge -2, SMILES C[C@](O)(CO)[C@H](O)COP(=O)([O-])[O-]

The same reaction in each source database:
- BiGG: 2-C-methyl-D-erythritol 4-phosphate + Nicotinamide adenine dinucleotide phosphate = 1-deoxy-D-xylulose 5-phosphate + H+ + Nicotinamide adenine dinucleotide phosphate - reduced
- KEGG: 2-C-Methyl-D-erythritol 4-phosphate + NADP+ <=> 1-Deoxy-D-xylulose 5-phosphate + NADPH + H+
- MetaCyc: 2-C-methyl-D-erythritol 4-phosphate + NADP+ <=> 1-deoxy-D-xylulose 5-phosphate + NADPH + H+
- Rhea: 2-C-methyl-D-erythritol 4-phosphate + NADP(+) = 1-deoxy-D-xylulose 5-phosphate + NADPH + H(+)
- SABIO-RK: NADP+ + 2-C-Methyl-D-erythritol 4-phosphate = H+ + NADPH + 1-Deoxy-D-xylulose 5-phosphate
- ModelSEED: NADP + 2-C-methyl-D-erythritol4-phosphate = NADPH + H+ + 1-deoxy-D-xylulose5-phosphate
- VMH: Nicotinamide adenine dinucleotide phosphate - reduced + h + 1-deoxy-D-xylulose 5-phosphate => Nicotinamide adenine dinucleotide phosphate + 2-C-methyl-D-erythritol 4-phosphate

Names: 1-deoxy-D-xylulose reductoisomerase; 1-deoxy-D-xylulose-5-phosphate reductoisomerase; 1-deoxy-D-xylulose-5-phosphate isomeroreductase; 1-Deoxy-D-xylulose-5-phosphate isomeroreductase; 1-deoxy-D-xylulosereductoisomerase; 2-C-methyl-D-erythritol 4-phosphate (MEP) synthase; 2-C-methyl-D-erythritol-4-phosphate:NADP+ oxidoreductase (isomerizing); DXP-reductoisomerase; R05688; DXPREDISOM-RXN.d
EC numbers: 1.1.1.267 (1-deoxy-D-xylulose-5-phosphate reductoisomerase)
Source identifiers: BiGG DXPRIi, BiGG DXRI, KEGG R05688, MetaCyc DXPREDISOM-RXN, Rhea 13717, SABIO-RK 5284, ModelSEED rxn03958, ModelSEED rxn19646, VMH DXPRIi, VMH DXPRIr
MetaNetX MNXR153413
